YIPF5: innate immunity interactions
Curated in InnateDB. Organism: Homo sapiens.

- Complex of 22 interactors (physical association). anti tag coimmunoprecipitation, epithelial cell, embryonic kidney cell line, PMID 21903422